Regulon: PaaR regulon
Species: Flavobacteria bacterium BBFL7
Database: RegPrecise 3
Biological process: Phenylacetic acid degradation
Effector: Phenylacetyl-CoA
Regulator family: TetR
Regulator locus tag: BBFL7_00982
Regulog: PaaR - Flavobacteria
Regulator type: Transcription factor
Regulation mode: repressor
Size: 7 genes in 2 operons
Method: comparative genomics reconstruction; positions are relative to the first gene's start codon

Regulated operons:
- paaZ. Site: TTAACTAACAACTGTTAG at -104 (score 5.8). Genes: paaZ (BBFL7_02452): Aldehyde dehydrogenase (EC 1.2.1.3), PaaZ.
- paaE-paaA-BBFL7_02464-paaC-BBFL7_02462-paaD. Site: CAAACTAACAAGTGTTAG at -47 (score 6.2). Genes: paaE (BBFL7_02466): Probable phenylacetic acid degradation NADH oxidoreductase paaE (EC 1.-.-.; paaA (BBFL7_02465): Phenylacetate-CoA oxygenase, PaaA subunit; BBFL7_02464: hypothetical protein; paaC (BBFL7_02463): Phenylacetate-CoA oxygenase, PaaC subunit; BBFL7_02462: hypothetical protein; paaD (BBFL7_02461): Phenylacetate-CoA oxygenase, PaaD subunit.
